energy-converting hydrogenase B subunit C
KEGG ortholog K14112
Symbol: ehbC

## Functional classification
- KEGG Orthology (KO) > Not Included in Pathway or Brite > Unclassified: metabolism > Energy metabolism

## Cross-references
- COG: COG1320

## References
- Thauer RK et al. Methanogenic archaea: ecologically relevant differences in energy conservation. Nat Rev Microbiol 6:579-91 (2008) doi:10.1038/nrmicro1931
- Tersteegen A and Hedderich R. Methanobacterium thermoautotrophicum encodes two multisubunit membrane-bound [NiFe] hydrogenases. Transcription of the operons and sequence analysis of the deduced proteins. Eur J Biochem 264:930-43 (1999) doi:10.1046/j.1432-1327.1999.00692.x
- Anderson I et al. Genomic characterization of methanomicrobiales reveals three classes of methanogens. PLoS One 4:e5797 (2009) doi:10.1371/journal.pone.0005797
